# Ganglioside GM1

SwissLipids class SLM:000489933.
Abbreviation: GM1
Parent class: Ganglioside
SMILES: O[C@H](*)[C@H](CO[*])NC(*)=O
ChEBI: CHEBI:88056
Lipid structures in the class: 130